Primordial dwarfism-immunodeficiency-lipodystrophy syndrome
KEGG disease H02625
Category: Congenital malformation

Primordial dwarfism-immunodeficiency-lipodystrophy syndrome (PDIL) is a novel microcephalic primordial dwarfism disorder caused by mutations in PRIM1 encoding the catalytic subunit of DNA primase. PRIM1 protein levels were markedly reduced in patient cells. PRIM1 deficiency results in growth restriction, microtia and lymphopenia, similar to other replication-associated disorders. However, there are distinctive clinical features for individuals with PRIM1 deficiency, particularly early childhood mortality. This might be accounted for by the significant B-cell lymphopenia and accompanying hypogammaglobulinemia.

Genes
- PRIM1 (DNA primase subunit 1)

Pathways
- DNA replication (hsa03030)

Networks
- DNA replication (nt06509)

Classification
- Human diseases in ICD-11 classification > 20 Developmental anomalies > Multiple developmental anomalies or syndromes > LD2F  Syndromes with multiple structural anomalies, without predominant body system involvement
- Pathway-based classification of diseases > Replication, repair and transcription > nt06509  DNA replication

Cross-references
- ICD-11: LD2F.1Y
- OMIM: 620005

References
- Parry DA et al. PRIM1 deficiency causes a distinctive primordial dwarfism syndrome. Genes Dev 34:1520-1533 (2020) doi:10.1101/gad.340190.120
